ganglioside GM1 (d18:1(4E)/18:0) + CMP-N-acetyl-beta-neuraminate = ganglioside GD1a (18:1(4E)/18:0) + CMP + H(+)
Rhea reaction RHEA:48248

Left side:
- ganglioside GM1 (d18:1(4E)/18:0) [ganglioside GM1(1−)]: CHEBI:73110; formula C73H130N3O31, charge -1; SMILES CCCCCCCCCCCCC/C=C/[C@@H](O)[C@H](CO[C@@H]1O[C@H](CO)[C@@H](O[C@@H]2O[C@H](CO)[C@H](O[C@@H]3O[C@H](CO)[C@H](O)[C@H](O[C@@H]4O[C@H](CO)[C@H](O)[C@H](O)[C@H]4O)[C@H]3NC(C)=O)[C@H](O[C@]3(C(=O)[O-])C[C@H](O)[C@@H](NC(C)=O)[C@H]([C@H](O)[C@H](O)CO)O3)[C@H]2O)[C@H](O)[C@H]1O)NC(=O)CCCCCCCCCCCCCCCCC
- CMP-N-acetyl-beta-neuraminate [CMP-N-acetyl-β-neuraminate(2−)]: CHEBI:57812; formula C20H29N4O16P, charge -2; SMILES CC(=O)N[C@H]1[C@H]([C@H](O)[C@H](O)CO)O[C@](OP(=O)([O-])OC[C@H]2O[C@@H](n3ccc(N)nc3=O)[C@H](O)[C@@H]2O)(C(=O)[O-])C[C@@H]1O
Right side:
- ganglioside GD1a (18:1(4E)/18:0) [α-Neu5Ac-(2→3)-β-Gal-(1→3)-β-GalNAc-(1→4)-[α-Neu5Ac-(2→3)]-β-Gal-(1→4)-β-Glc-(1↔1')-Cer(d18:1/18:0)(2−)]: CHEBI:90153; formula C84H146N4O39, charge -2; SMILES CCCCCCCCCCCCC/C=C/[C@@H](O)[C@H](CO[C@@H]1O[C@H](CO)[C@@H](O[C@@H]2O[C@H](CO)[C@H](O[C@@H]3O[C@H](CO)[C@H](O)[C@H](O[C@@H]4O[C@H](CO)[C@H](O)[C@H](O[C@]5(C(=O)[O-])C[C@H](O)[C@@H](NC(C)=O)[C@H]([C@H](O)[C@H](O)CO)O5)[C@H]4O)[C@H]3NC(C)=O)[C@H](O[C@]3(C(=O)[O-])C[C@H](O)[C@@H](NC(C)=O)[C@H]([C@H](O)[C@H](O)CO)O3)[C@H]2O)[C@H](O)[C@H]1O)NC(=O)CCCCCCCCCCCCCCCCC
- CMP [cytidine 5'-monophosphate(2−)]: CHEBI:60377; formula C9H12N3O8P, charge -2; SMILES Nc1ccn([C@@H]2O[C@H](COP(=O)([O-])[O-])[C@@H](O)[C@H]2O)c(=O)n1
- H(+) [hydron]: CHEBI:15378; formula H, charge 1; SMILES [H+]
Reaction SMILES (left to right): [H][C@@]1([C@H](O)[C@H](O)CO)O[C@@](O[C@@H]2[C@@H](O)[C@H](O[C@H]3[C@H](O)[C@@H](O)[C@H](OC[C@H](NC(=O)CCCCCCCCCCCCCCCCC)[C@H](O)/C=C/CCCCCCCCCCCCC)O[C@@H]3CO)O[C@H](CO)[C@@H]2O[C@@H]2O[C@H](CO)[C@H](O)[C@H](O[C@@H]3O[C@H](CO)[C@H](O)[C@H](O)[C@H]3O)[C@H]2NC(C)=O)(C(=O)[O-])C[C@H](O)[C@H]1NC(C)=O.[H][C@@]1([C@H](O)[C@H](O)CO)O[C@](OP(=O)([O-])OC[C@H]2O[C@@H](N3C=CC(N)=NC3=O)[C@H](O)[C@@H]2O)(C(=O)[O-])C[C@H](O)[C@H]1NC(C)=O>>[H][C@@]1([C@H](O)[C@H](O)CO)O[C@@](O[C@H]2[C@@H](O)[C@@H](CO)O[C@@H](O[C@H]3[C@@H](O)[C@@H](CO)O[C@@H](O[C@@H]4[C@H](O[C@]5(C(=O)[O-])C[C@H](O)[C@@H](NC(C)=O)[C@]([H])([C@H](O)[C@H](O)CO)O5)[C@@H](O)[C@H](O[C@H]5[C@H](O)[C@@H](O)[C@H](OC[C@H](NC(=O)CCCCCCCCCCCCCCCCC)[C@H](O)/C=C/CCCCCCCCCCCCC)O[C@@H]5CO)O[C@@H]4CO)[C@@H]3NC(C)=O)[C@@H]2O)(C(=O)[O-])C[C@H](O)[C@H]1NC(C)=O.NC1=NC(=O)N([C@@H]2O[C@H](COP(=O)([O-])[O-])[C@@H](O)[C@H]2O)C=C1.[H+]
Status: approved, chemically balanced.
Specific form of: a ganglioside GM1 (d18:1(4E)) + CMP-N-acetyl-beta-neuraminate = a ganglioside GD1a (d18:1(4E)) + CMP + H(+) (RHEA:18021)

Enzymes curated in Swiss-Prot (8 proteins, 5 organisms):
- Homo sapiens (Human): ST3GAL1, CMP-N-acetylneuraminate-beta-galactosamide-alpha-2,3-sialyltransferase 1 (Q11201; physiological direction left-to-right; by similarity); ST3GAL2, CMP-N-acetylneuraminate-beta-galactosamide-alpha-2,3-sialyltransferase 2 (Q16842; physiological direction left-to-right; experimental; PMID:8920913)
- Mus musculus (Mouse): St3gal1, CMP-N-acetylneuraminate-beta-galactosamide-alpha-2,3-sialyltransferase 1 (P54751; physiological direction left-to-right; experimental; PMID:8144500, PMID:8375377); St3gal2, CMP-N-acetylneuraminate-beta-galactosamide-alpha-2,3-sialyltransferase 2 (Q11204; physiological direction left-to-right; experimental; PMID:8144500)
- Rattus norvegicus (Rat): St3gal2, CMP-N-acetylneuraminate-beta-galactosamide-alpha-2,3-sialyltransferase 2 (Q11205; physiological direction left-to-right; experimental; PMID:8144500)
- Pan troglodytes (Chimpanzee): ST3GAL2, CMP-N-acetylneuraminate-beta-galactosamide-alpha-2,3-sialyltransferase 2 (Q6KB58; physiological direction left-to-right; by similarity); ST3GAL1, CMP-N-acetylneuraminate-beta-galactosamide-alpha-2,3-sialyltransferase 1 (Q6KB59; physiological direction left-to-right; by similarity)
- Sus scrofa (Pig): ST3GAL1, CMP-N-acetylneuraminate-beta-galactosamide-alpha-2,3-sialyltransferase 1 (Q02745; physiological direction left-to-right; by similarity)

Literature: PMID:8144500, PMID:8180204, PMID:8920913, PMID:8288606, PMID:8375377
